Pathway figure: Physical Activity Alleviates Cognitive Dysfunction of Alzheimer’s Disease through Regulating the mTOR Signaling Pathway
Paper: Physical Activity Alleviates Cognitive Dysfunction of Alzheimer’s Disease through Regulating the mTOR Signaling Pathway. Xianjuan Kou, et al. Int J Mol Sci. 2019 Apr;20(7):1591. PMC6479697, F1

Caption: Physical activity as an mTOR suppressor can alleviate cognitive dysfunction and rescue abnormal miRNAs in AD for regulating functional status of autophagy, tau hyperphosphorylation, and the accumulation of Aβ and NFTs, thus accomplishing the mitigation of AD. Meanwhile, mTOR could be considered as the preventive and therapeutic target to develop novel and effective intervention strategies for AD and other neurodegenerative diseases. The solid arrows present the activation and the dotted arrows present the suppression, as well as question symbols presents the uncertainty.
